The Glycoside-Pentoside-Hexuronide (GPH):Cation Symporter Family (TC 2.A.2)
============================================================

Transporter Classification Database family. Class 2: Electrochemical Potential-driven Transporters; subclass 2.A: Porters (uniporters, symporters, antiporters). Superfamily: Major Facilitator (MFS) Superfamily.

GPH:cation symporters catalyze uptake of sugars (mostly, but not exclusively, glycosides) in symport with a monovalent cation (H+ or Na+). Mutants of two groups of these symporters (the melibiose permeases of enteric bacteria and the lactose permease of Streptococcus thermophilus) have been isolated and in which altered cation specificity is observed or in which sugar transport is uncoupled from cation symport (i.e., uniport is catalyzed). The various members of the family can use Na+, H+ or Li, Na+ or Li+, H+ or Li+, or only H+ as the symported cation. Most functionally characterized and sequenced members of the family are from bacteria except the distantly related sucrose:H+ symporters of plants and a yeast maltose/sucrose:H+ symporter of S. pombe. This yeast protein is about 24% identical to the plant sucrose:H+ symporters and is more distantly related to the bacterial members of the GPH family (Reinders and Ward, 2001). Homologues are found in archaea and all eukaryotic kingdoms.

Proteins of the GHP family are generally about 500 amino acids in length, although the Gram-positive bacterial lactose permeases are larger, due to a C-terminal hydrophilic domain that is involved in regulation by the phosphotransferase system (TC #4.A.1). All of these proteins possess twelve putative transmembrane α-helical spanners. Limited sequence similarity of some of these proteins with members of the major facilitator superfamily (MFS, TC #2.A.1) has been observed. PSI-BLAST results substantiate the conclusion that the GPH family is a member of the MFS. One member of the GPH family, LacS of Streptococcus thermophilus, appears to be a cooperative dimer with one sugar translocation pathway per monomer (Veenhoff et al., 2001).

The generalized transport reaction catalyzed by the GPH:cation symporter family is:

Sugar (out) + [H+ or Na+] (out) → Sugar (in) + [H+ or Na+] (in).